MNXR120074: reaction in the MetaNetX namespace

Reaction: alpha-D-glucosamine 6-phosphate + a phosphorylated phosphoglucosamine mutase = a phosphoglucosamine mutase + glucosamine 1,6-diphosphate
Mass and charge balanced.

The same reaction in each source database:
- MetaCyc RXN-16424: a phosphorylated phosphoglucosamine mutase + D-glucosamine 6-phosphate = glucosamine 1,6-diphosphate + a phosphoglucosamine mutase
